Reaction: UDP-2-acetamido-2-deoxy-alpha-D-galacturonate = UDP-2-acetamido-2-deoxy-alpha-D-glucuronate
Mass and charge balanced.

The same reaction in each source database:
- KEGG: UDP-N-acetyl-2-amino-2-deoxy-D-glucuronate <=> UDP-N-acetyl-D-galactosaminuronic acid
- MetaCyc: UDP-N-acetyl-alpha-D-glucosaminouronate => UDP-N-acetyl-alpha-D-galactosaminouronate
- Rhea: UDP-2-acetamido-2-deoxy-alpha-D-glucuronate = UDP-2-acetamido-2-deoxy-alpha-D-galacturonate
- ModelSEED: UDP-N-acetyl-D-glucosaminouronate = UDP-N-acetyl-D-galactosaminuronic acid

Names: UDP-N-acetyl-D-glucosaminuronate 4-epimerase; R08706; UDP-N-acetyl-alpha-D-glucosaminouronate 4-epimerase
EC numbers: 5.1.3; 5.1.3.-; 5.1.3.45 (UDP-N-acetyl-alpha-D-glucosaminouronate 4-epimerase)
Source identifiers: KEGG R08706, MetaCyc RXN-16259, Rhea 81511, ModelSEED rxn14342
MetaNetX MNXR150393
